MNXR196417: (R)-2-hydroxy-4-methylpentanoyl-CoA hydro-lyase

Reaction: Isocaprenoyl-CoA (MNXM1371164) + H2O (WATER) = 4 H(+) (MNXM1) + (R)-2-hydroxy-4-methylpentanoyl-CoA (MNXM31550)
Mass and charge balanced.
EC numbers: 4.2.1.157 ((R)-2-hydroxyisocaproyl-CoA dehydratase)

The same reaction in each source database:
- KEGG R11076 ((R)-2-hydroxy-4-methylpentanoyl-CoA hydro-lyase): (R)-2-Hydroxyisocaproyl-CoA <=> Isocaprenoyl-CoA + H2O
- MetaCyc RXN-16247: (R)-2-hydroxy-4-methylpentanoyl-CoA => 4-methylpent-2-enoyl-CoA + H2O
- ModelSEED rxn43902: (R)-2-hydroxyisocaproyl-CoA = H2O + 4-methylpent-2-enoyl-CoA
- VMH HICCOAD: (R)-2-Hydroxyisocaproyl-CoA => Water + Isocaprenoyl-CoA
